gamma-humulene synthase
Rhea reaction RHEA:25468

Enzyme classification: EC 4.2.3.56, gamma-humulene synthase
Equation: (2E,6E)-farnesyl diphosphate = beta-himachalene + diphosphate
Left side:
- (2E,6E)-farnesyl diphosphate [2-trans,6-trans-farnesyl diphosphate(3−)]: CHEBI:175763; formula C15H25O7P2, charge -3; SMILES CC(C)=CCC/C(C)=C/CC/C(C)=C/COP(=O)([O-])OP(=O)([O-])[O-]
Right side:
- beta-himachalene [β-himachalene]: CHEBI:49210; formula C15H24, charge 0; SMILES CC1=CC2C(=C(C)CCCC2(C)C)CC1
- diphosphate [diphosphate(3−)]: CHEBI:33019; formula HO7P2, charge -3; SMILES O=P([O-])([O-])OP(=O)([O-])O
Reaction SMILES (left to right): CC(C)=CCC/C(C)=C/CC/C(C)=C/COP(=O)([O-])OP(=O)([O-])[O-]>>CC1=C2CC/C(C)=C\C2C(C)(C)CCC1.O=P([O-])([O-])OP(=O)([O-])O
Status: approved, chemically balanced.
Cross-references: MetaCyc RXN-8544

Enzymes curated in Swiss-Prot (1 proteins, 1 organisms):
- Abies grandis (Grand fir) (Pinus grandis): ag5, Gamma-humulene synthase (O64405; experimental; PMID:9442047)

Literature: PMID:9442047
